Cancer associated fibroblasts (CAFs) from osimertinib-resistant patients promoted osimertinib resistance via HGF/MET signaling and induction of epithelial-to-mesenchymal transition (EMT) and transformed NSCLC cells into TKI resistant stem-like cells
MET inhibitor, capmatinib overcomes osimertinib resistance via suppression of MET/Akt/snail signaling in non-small cell lung cancer and decreased generation of cancer-associated fibroblasts. Kaibin Zhu, et al. Aging (Albany NY). 2021 Mar 15;13(5):6890-6903. PMC7993678, F6

Cancer associated fibroblasts (CAFs) from osimertinib-resistant patients promoted osimertinib resistance via HGF/MET signaling and induction of epithelial-to-mesenchymal transition (EMT) and transformed NSCLC cells into TKI resistant stem-like cells. The treatment of capmatinib (MET inhibitor) inhibited CAF-mediated MET/Akt activation bypassing EGFR signaling pathway and re-sensitizing NSCLC towards osimertinib.

Candidate Homo sapiens genes, from OCR of the figure and alias matching: HGF, EGFR, CTNNB1
